sema3bl (ZFIN:ZDB-GENE-030131-2956)
Organism: Danio rerio
Type: Gene Ontology causal activity model

Annotated activities:
- sema3g has neuropilin binding [PMID 31349972]